N(7)-methylguanine-tRNA biosynthesis in Bordetella avium (strain 197N)

Class: tRNA modification

Member: tRNA (guanine-N(7)-)-methyltransferase, gene trmB (BAV0455), UniProt Q2KYW5, EC 2.1.1.33
  guanosine(46) in tRNA + S-adenosyl-L-methionine = N(7)-methylguanosine(46) in tRNA + S-adenosyl-L-homocysteine [RHEA:42708]
  Function: Catalyzes the formation of N(7)-methylguanine at position 46 (m7G46) in tRNA.
  Evidence for the pathway: by sequence model
